A lipid-related gene of Mus musculus (LIPID MAPS Proteome Database).

Similarity: Belongs to the nuclear hormone receptor family.
Similarity: Contains nuclear receptor DNA-binding domain.
GO function: sequence-specific DNA binding (IEA); sequence-specific DNA binding transcription factor activity (IEA); steroid binding (IDA); steroid hormone receptor activity (IEA); zinc ion binding (IEA)
GO process: cellular sodium ion homeostasis (IMP); excretion (IMP); transcription, DNA-templated (IEA)
GO component: nucleus (IEA); receptor complex (ISO)
Domains: Nuclear hormone receptor, ligand-binding; Nuclear hormone receptor, ligand-binding, core; Zinc finger, NHR/GATA-type; Zinc finger, nuclear hormone receptor-type

The entry described above is Nr3c2, nuclear receptor subfamily 3, group C, member 2 (Mus musculus).